SCO3590 regulon
Streptomyces coelicolor A3(2), Abasy Atlas

Activated targets (4):
- SCO3594, D-lactate dehydrogenase: weak evidence
- SCO3590, two-component system response regulator: weak evidence
- SCO3593, hypothetical protein: weak evidence
- SCO3592, hypothetical protein: weak evidence

Targets with no stated sign (3):
- vanX (SCO3596), D-alanine:D-alanine dipeptidase: weak evidence
- SCO3595, D-alanine:D-lactate ligase: weak evidence
- SCO3589, two component sensor kinase: weak evidence
